A compound

[Properties]
Formula: C12H14O11R8

[Classification]
Anatomical Therapeutic Chemical (ATC) classification > A ALIMENTARY TRACT AND METABOLISM > A02 DRUGS FOR ACID RELATED DISORDERS > A02B DRUGS FOR PEPTIC ULCER AND GASTRO-OESOPHAGEAL REFLUX DISEASE (GORD) > A02BX Other drugs for peptic ulcer and gastro-oesophageal reflux disease (GORD) > A02BX02 this compound
Risk category of Japanese OTC drugs > Second-class OTC drugs > Inorganic and organic chemicals > this compound
Drug groups > Gastrointestinal agent > DG01975  Agents for peptic ulcer > DG02008  Gastric mucosal protectant > DG00025  this compound

The compound described above: Sucralfate
KEGG compound C07314

[Comment]
ATC code: A02BX02
Drug group: DG00025

[Cross-references]
CAS: 54182-58-0
PubChem: 9522
ChEBI: 9313
NIKKAJI: J1.066I
